# 17q21.33
Organism: Homo sapiens
Source: CancerGeneCensus, chr band

Members (3):
1. COL1A1, KAT7, SPOP